# RNF123
Organism: Homo sapiens

Complexes listed under this subunit:
- KPC: RNF123, UBAC1 [CORUM, Compleat, ComplexPortal, SIGNOR, hu.MAP, hu.MAP2, hu.MAP3; PMID 15531880, 16227581, 14755292]